Pathway figure: Schematic model of the mechanism of HuR-regulated tumor cell migration
Paper: Uronic acid pathway metabolites regulate mesenchymal transition and invasiveness in lung adenocarcinoma. Yingxin Zhao, et al. Biotarget. ;3:19. PMC6870983, F2
Automatic matches of the figure's words to Homo sapiens gene names (unchecked): EGFR, UGDH, SNAI1, MMP9, MTA1, RAB31, TGFB1, SIRT1

Caption: Schematic model of the mechanism of HuR-regulated tumor cell migration. Left panel, HuR stabilizes the mRNAs of cell-migration-associated genes via a uronic acid pathway-independent mechanism. Right panel, HuR reduces the SNAI1 mRNA degradation via a uronic acid pathway-dependent mechanism. Upon EGFR activation, phosphorylated UGDH converts UDP-Glc into UDP-GlcUA and release HuR to bind ARE and stabilize SNAI1 mRNA. Increased SNAI1 mRNA expression enhances the epithelial mesenchymal transition and promotes cancer metastasis. UGDH, UDP-glucose dehydrogenase; GlcUA, glucuronic acid; ARE, adenylate uridylate rich element; UDP, uridine diphosphate.
